taar10b (ZFIN:ZDB-GENE-041014-67)
GO-CAM causal activity model. Organism: Danio rerio.

Annotated activities:
- taar10b has trace-amine receptor activity [PMID 26519734]